Reaction: S-methyl-5'-thioadenosine (MNXM1101977) + H2O (WATER) = 5'-Methylthioinosine (MNXM166511) + NH4(+) (MNXM729302)
Not balanced or not checked.
Compounds:
- S-methyl-5'-thioadenosine (MNXM1101977; chebi:17509), C11H15N5O3S, charge 0, SMILES CSC[C@H]1O[C@@H](N2C=NC3=C2N=CN=C3N)[C@H](O)[C@@H]1O
- H2O (WATER; mnx:WATER), H2O, charge 0, SMILES [H]O[H]
- 5'-Methylthioinosine (MNXM166511; sabiorkM:28290)
- NH4(+) (MNXM729302; chebi:28938), H4N, charge 1, SMILES [H][N+]([H])([H])[H]

The same reaction in each source database:
- SABIO-RK: H2O + 5'-Deoxy-5'-(methylthio)adenosine = NH3 + 5'-Methylthioinosine

Names: S-methyl-5'-thioadenosine deaminase
EC numbers: 3.5.4.31 (S-methyl-5'-thioadenosine deaminase)
Source identifiers: SABIO-RK 14985
MetaNetX MNXR172782
